Caption: Hormonal and endocrine dysregulation of lactogenesis in obesity. Under physiological conditions, infant suckling activates sensory pathways that stimulate the hypothalamus to release prolactin and oxytocin. These hormones are essential for initiating milk synthesis (prolactin) and milk ejection (oxytocin) from the mammary glands. In the context of obesity, multiple disruptions impair this finely tuned process. Prolactin signaling and insulin sensitivity are reduced, hindering the initiation and maintenance of adequate milk output. Additionally, altered circadian rhythms associated with obesity lead to hormonal imbalances that negatively affect lactation. Elevated leptin levels—commonly found in obesity—have been implicated in limiting the mammary gland’s ability to sustain robust lactation. Furthermore, excess adipose tissue acts as a hormonal reservoir for progesterone and estrogen, delaying the necessary postpartum decline in these hormones that is crucial for a successful onset of milk secretion
Paper: Etiology of Delayed Lactogenesis in Obesity. Gema Gomez-Casado, et al. Biomedicines. 2025 Aug;13(8). PMC12383530, F2
Pathway figure: Hormonal and endocrine dysregulation of lactogenesis in obesity
